Pathway figure: Post-transcriptional gene suppression mediated by miRNAs is involved in the fine-tuning of epithelial anti-Cryptosporidium defence
Paper: Non-coding RNAs in epithelial immunity to Cryptosporidium infection. Rui Zhou, et al. Parasitology. ;141(10):1233-1243. PMC4327859, F4
Text mining of the figure suggests these Homo sapiens genes: TLR4, SNAP23, CX3CL1, ICAM1

Caption: Post-transcriptional gene suppression mediated by miRNAs is involved in the fine-tuning of epithelial anti-Cryptosporidium defence. Cryptosporidium parvum infection alters expression profile of miRNA genes in infected epithelial cells. A panel of miRNA genes is transactivated or transsuppressed through the activation of the NF-κB pathway. These NF-κB-responsive miRNAs may modulate epithelial anti-parasite responses at every step of the innate immune network, including feedback regulation to TLR/NF-κB signalling, post-transcriptional regulation of many NF-κB-regulated immune or inflammatory genes, release of epithelial exosomes and production of antimicrobial effector molecules.
